Pathway figure: Metabolic pathway showing the changes in metabolite abundance (VIP score >1) in wheat grains harvested from plants exposed to perfluorooctanesulfonic acid for the full life cycle
Paper: Physiological
and Metabolic Responses of Wheat (Triticum aestivum L.) after One-Generation Exposure
to Perfluorooctanesulfonic Acid (PFOS). Olamide
R. Ogundele, et al. ACS Agric Sci Technol. 2025 Apr 21;5(4). PMC12015812, F5

Caption: Metabolic pathway showing the changes in metabolite abundance (VIP score >1) in wheat grains harvested from plants exposed to perfluorooctanesulfonic acid for the full life cycle. Metabolites in red or blue font signify increase or decrease, respectively, in 25–0 mg/kg PFOS compared to 0–0 mg/kg PFOS. The red or blue boxes indicate increase or decrease, respectively, in 25 mg/kg PFOS compared to 0 mg/kg PFOS during the first-generation study
